MNXR114088: L-glutamate:aniline ligase (ADP-forming)

Reaction: N(5)-phenyl-L-glutamine + ADP + phosphate = ATP + L-glutamate + aniline
Mass and charge balanced.
Compounds:
- N(5)-phenyl-L-glutamine (MNXM146152; chebi:78375), C11H14N2O3, charge 0, SMILES [NH3+][C@@H](CCC(=O)NC1=CC=CC=C1)C(=O)[O-]
- ADP (MNXM40333; chebi:456216), C10H12N5O10P2, charge -3, SMILES NC1=NC=NC2=C1N=CN2[C@@H]1O[C@H](COP(=O)([O-])OP(=O)([O-])[O-])[C@@H](O)[C@H]1O
- phosphate (MNXM9; chebi:43474), HO4P, charge -2, SMILES [H]OP(=O)([O-])[O-]
- ATP (MNXM3; chebi:30616), C10H12N5O13P3, charge -4, SMILES NC1=NC=NC2=C1N=CN2[C@@H]1O[C@H](COP(=O)([O-])OP(=O)([O-])OP(=O)([O-])[O-])[C@@H](O)[C@H]1O
- L-glutamate (MNXM741173; chebi:29985), C5H8NO4, charge -1, SMILES [NH3+][C@@H](CCC(=O)[O-])C(=O)[O-]
- aniline (MNXM741; chebi:17296), C6H7N, charge 0, SMILES NC1=CC=CC=C1
EC numbers: 6.3.1.18 (gamma-glutamylanilide synthase)

The same reaction in each source database:
- KEGG R10772 (L-glutamate:aniline ligase (ADP-forming)): ATP + L-Glutamate + Aniline <=> ADP + Orthophosphate + N5-Phenyl-L-glutamine
- MetaCyc RXN-14637 (L-glutamate---aniline ligase): ATP + L-glutamate + aniline => ADP + phosphate + N5-phenyl-L-glutamine
- Rhea 41648: aniline + L-glutamate + ATP = N(5)-phenyl-L-glutamine + ADP + phosphate
- ModelSEED rxn44195 (L-glutamate---aniline ligase): ATP + L-Glutamate + Aniline = ADP + Phosphate + N-glutamylanilide
